A KEGG ortholog group

Pathways
  Cytokine-cytokine receptor interaction (map04060)
  Viral protein interaction with cytokine and cytokine receptor (map04061)
  JAK-STAT signaling pathway (map04630)

Functional classification
  KEGG Orthology (KO) > Brite Hierarchies > Protein families: signaling and cellular processes > Cytokines and neuropeptides
  Cytokines and neuropeptides > Cytokines > Interleukins

This ortholog is interleukin 24.
KEGG ortholog K22668
Symbol: IL24

Genes in model organisms
  Homo sapiens (human): IL24
  Mus musculus (house mouse): Il24
  Rattus norvegicus (rat): Il24

Cross-references
  GO: 0045520

References
  Jiang H et al. Subtraction hybridization identifies a novel melanoma differentiation associated gene, mda-7, modulated during human melanoma differentiation, growth and progression. Oncogene 11:2477-86 (1995) PMID:8545104
